MNXR151654: cytochrome-c peroxidase

Reaction: 2 Ferricytochrome c (MNXM1108007) + 2 H2O (WATER) = 2 Ferricytochrome c (MNXM731954) + H2O2 (MNXM732620)
Not balanced or not checked.
Compounds:
- Ferricytochrome c (MNXM1108007; sabiorkM:1937), C42H52FeN8O6S2, charge 1, SMILES CN=C(O)C(N)CSC(C)C1=C(C)/C2=C/C3=C(C(C)SCC(N)C(=O)[N-]C)C(C)=C(/C=C4NC(=C\C5=N/C(=C\C1=N2)C(C)=C5CCC(=O)O)/C(CCC(=O)[O-])=C\4C)N3.[Fe+3]
- H2O (WATER; mnx:WATER), H2O, charge 0, SMILES [H]O[H]
- Ferricytochrome c (MNXM731954; biggM:ficytC), C42H52FeN8O6S2, charge 1, SMILES CNC(=O)C(N)CSC(C)C1=C2/C=C3\N=C(/C=C4[N-]C(=C\C5=N/C(=C\C(=C1C)[N-]2)C(C)=C5CCC(=O)O)\C(CCC(=O)O)=C\4C)C(C(C)SCC(N)C(=O)NC)=C3C.[Fe+3]
- H2O2 (MNXM732620; chebi:16240), H2O2, charge 0, SMILES [H]OO[H]
EC numbers: 1.11.1.5 (cytochrome-c peroxidase)

The same reaction in each source database:
- SABIO-RK 372: H2O2 + 2 Ferrocytochrome c = 2 H2O + 2 Ferricytochrome c
